Data on one enzyme class from the literature (BRENDA) (part 1 of 2)
Reaction: release of an N-terminal amino acid, preferentially alanine, from a wide range of peptides, amides and arylamides

Starnes, W.L.; Szechinski, J.; Behal, F.J. Human-liver alanine aminopeptidase. A kinin-converting enzyme sensitive to beta-lactam antibiotics (1982), Eur. J. Biochem., 124, 363-370.
Organisms: Homo sapiens
Substrates and products: Met-Lys-bradykinin + H2O -> Met + Lys + bradykinin
Inhibitors (-): 6-aminopenicillanic acid; benzylpenicillenic acid; benzylpenicilloic acid; Cloxacillin; Methicillin; Oxacillin; penicillin G; Penicillin V
Ki: 0.007 mM for benzylpenicillenic acid; 0.51 mM for Cloxacillin; 1.6 mM for Oxacillin; 2.4 mM for Methicillin; 9.8 mM for penicillin G; 13 mM for Penicillin V; 17 mM for 6-aminopenicillanic acid; 44 mM for benzylpenicilloic acid
Source tissue: liver

Yamamoto, Y.; Li, Y.H.; Huang, K.; Ohkubo, I.; Nishi, K. Isolation and characterization of an alanyl aminopeptidase from rat liver cytosol as a puromycin-sensitive enkephalin-degrading aminopeptidase (1998), Biol. Chem., 379, 711-719.
Organisms: Rattus norvegicus
Substrates and products: Ala-7-amido-4-methylcoumarin -> Ala + 7-amino-4-methylcoumarin; Arg-7-amido-4-methylcoumarin -> Arg + 7-amino-4-methylcoumarin (36% of the activity with Ala-7-amido-4-methylcoumarin); Arg-Arg-7-amido-4-methylcoumarin -> ? (13% of the activity with Ala-7-amido-4-methylcoumarin); Leu-7-amido-4-methylcoumarin -> Leu + 7-amino-4-methylcoumarin (90% of the activity with Ala-7-amido-4-methylcoumarin); Lys-7-amido-4-methylcoumarin -> Lys + 7-amino-4-methylcoumarin (93% of the activity with Ala-7-amido-4-methylcoumarin); Lys-Ala-7-amido-4-methylcoumarin -> ? (79% of the activity with Ala-7-amido-4-methylcoumarin); Met-7-amido-4-methylcoumarin -> Met + 7-amino-4-methylcoumarin (97% of the activity with Ala-7-amido-4-methylcoumarin); no activity with: Gly-Pro-7-amido-4-methylcoumarin, butyloxycarbonyl-Phe-Ser-Arg-7-amido-4-methylcoumarin, butyloxycarbonyl-Gln-Ala-Arg-7-amido-4-methylcoumarin, butyloxycarbonyl-ValPro-Arg-7-amido-4-methylcoumarin,succinyl-Ala-Ala-Ala-7-amido-4-methylcoumarin, succinyl-Leu-Leu-Val-Tyr-7-amido-4-methylcoumarin, succinyl-Gly-Pro-7-amido-4-methylcoumarin, succinyl-Gly-Pro-Leu-Gly-Pro-7-amido-4-methylcoumarin, succinyl-Ile-Ile-Trp-7-amido-4-methylcoumarin, benzyloxycarbonyl-Phe-Arg-7-amido-4-methylcoumarin, acetyl-Asp-Glu-Val-Asp-7-amido-4-methylcoumarin; Phe-7-amido-4-methylcoumarin -> Phe + 7-amino-4-methylcoumarin (84% of the activity with Ala-7-amido-4-methylcoumarin); Pro-7-amido-4-methylcoumarin -> Pro + 7-amino-4-methylcoumarin (39% of the activity with Ala-7-amido-4-methylcoumarin); Pro-Phe-Arg-7-amido-4-methylcoumarin -> ? (20% of the activity with Ala-7-amido-4-methylcoumarin); Tyr-7-amido-4-methylcoumarin + H2O -> Tyr + 7-amino-4-methylcoumarin (99% of the activity with Ala-7-amido-4-methylcoumarin)
Activators (+): 2-mercaptoethanol (5 mM, 2fold stimulation)
Inhibitors (-): 1,10-phenanthroline (1 mM, complete inhibition); actinonin (0.1 mM, complete inactivation); amastatin (0.1 mM, complete inactivation); antipain (0.1 mM, 39% inhibition); arphamenine A (0.1 mM, 80% inactivation); benzamidine (1 mM, 14% inhibition); bestatin (0.1 mM complete inactivation); Cd2+ (1 mM, complete inhibition); chymostatin (0.1 mM, 83% inhibition); Co2+ (1 mM, complete inhibition); Cu2+ (1 mM, complete inhibition); EDTA (2 mM, 26% inhibition); iodoacetamide (1 mM, 57% inhibition); iodoacetic acid (1 mM, 11% inhibition); leuhistin (0.1 mM, complete inactivation); leupeptin (0.1 mM, 19% inhibition); Mg2+ (1 mM, 20% inhibition); Mn2+ (1 mM, 69% inhibition); NEM (1 mM, 43% inhibition); Ni2+ (1 mM, 90% inhibition); phosphoramidon (0.1 mM, 17% inhibition); PMSF (1 mM, 40% inhibition; 1 mM, 64% inhibition); puromycin (0.1 mM, complete inactivation, IC50: 0.0006 mM); Zn2+ (1 mM, complete inhibition)
IC50: 0.0006 mM for puromycin (0.1 mM, complete inactivation, IC50: 0.0006 mM)
KM: 0.02 mM for Pro-Phe-Arg-7-amido-4-methylcoumarin (pH 7.5, 37°C); 0.03 mM for Arg-Arg-7-amido-4-methylcoumarin (pH 7.5, 37°C); 0.11 mM for Lys-Ala-7-amido-4-methylcoumarin (pH 7.5, 37°C); 0.115 mM for Met-7-amido-4-methylcoumarin (pH 7.5, 37°C); 0.115 mM for Lys-7-amido-4-methylcoumarin (pH 7.5, 37°C); 0.17 mM for Tyr-7-amido-4-methylcoumarin (pH 7.5, 37°C); 0.22 mM for Leu-7-amido-4-methylcoumarin (pH 7.5, 37°C); 0.235 mM for Ala-7-amido-4-methylcoumarin (pH 7.5, 37°C); 0.26 mM for Phe-7-amido-4-methylcoumarin (pH 7.5, 37°C); 0.5 mM for Pro-7-amido-4-methylcoumarin (pH 7.5, 37°C)
kcat: 0.11 s-1 for Arg-Arg-7-amido-4-methylcoumarin (pH 7.5, 37°C); 0.13 s-1 for Arg-7-amido-4-methylcoumarin (pH 7.5, 37°C); 0.97 s-1 for Pro-Phe-Arg-7-amido-4-methylcoumarin (pH 7.5, 37°C); 1.5 s-1 for Pro-7-amido-4-methylcoumarin (pH 7.5, 37°C); 4.5 s-1 for Lys-Ala-7-amido-4-methylcoumarin (pH 7.5, 37°C); 7.7 s-1 for Tyr-7-amido-4-methylcoumarin (pH 7.5, 37°C); 11.3 s-1 for Leu-7-amido-4-methylcoumarin (pH 7.5, 37°C); 12.8 s-1 for Phe-7-amido-4-methylcoumarin (pH 7.5, 37°C); 13.1 s-1 for Ala-7-amido-4-methylcoumarin (pH 7.5, 37°C); 14.3 s-1 for Met-7-amido-4-methylcoumarin (pH 7.5, 37°C); 19.5 s-1 for Lys-7-amido-4-methylcoumarin (pH 7.5, 37°C)
Localisation: cytosol
Source tissue: liver
Subunits: monomer (1 * 90000, SDS-PAGE in presence of 2-mercaptoethanol)
Molecular weight: 90000 Da (1 * 90000, SDS-PAGE in presence of 2-mercaptoethanol); 100000 Da (gel filtration)
pH optimum: 7.5
pH range: 5.5-8.5 (pH 5.5: about 55% of maximal activity, pH 8.5: about 50% of maximal activity, hydrolysis of Ala-7-amido-4-methylcoumarin)
pI: 4.6-4.7 (chromatofocusing)
pH stability: 4-9.5 (4°C, 24 h, stable)
Thermal stability: 40 °C (30 min, stable up to); 50 °C (30 min, 50% loss of activity)
Stability: inactivated after only one cycle of freezing and thawing
Storage: 4°C, pH 7.5, 20 mM Tris-buffered saline, stable for several weeks

Garner, C.W.; Behal, F.J. Hydrophobic binding sites of human liver alanine aminopeptidase (1977), Arch. Biochem. Biophys., 182, 667-673.
Organisms: Homo sapiens
Substrates and products: Ala-2-naphthylamide + H2O -> Ala + 2-naphthylamine; Ala-4-nitroanilide + H2O -> ?
Inhibitors (-): 11-aminoundecanoic acid; 6-aminohexanoic acid; acetonitrile (20% complete loss of activity); Dimethyl formamide; dodecanedioic acid; dodecanoic acid; ethanol (inactivation above 30%); hexanedioic acid; hexanoic acid; methanol (inactivation only above 30%); Methyl cellosolve (40% loss of activity at 40% solvent); NaCl (hydrolysis of Ala-4-nitropanilide, competitive inhibition at pH 6.6, inhibition is noncompetitive at pH 5.8, inhibition is mixed type at pH 6.2); p-dioxane (inactivation only above 30%)
Source tissue: liver

Little, G.H.; Starnes, W.L.; Behal, F.J. Human liver aminopeptidase (1976), Methods Enzymol., 45, 495-503.
Organisms: Homo sapiens
Substrates and products: Ala-2-naphthylamide + H2O -> Ala + 2-naphthylamine; Ala-Ala + H2O -> Ala + Ala (45.4% of the activity with Ala-Trp); Ala-Asp + H2O -> Ala + Asp (11.4% of the activity with Ala-Trp); Ala-Glu + H2O -> Ala + Glu (19.0% of the activity with Ala-Trp); Ala-Gly + H2O -> Ala + Gly (17.8% of the activity with Ala-Trp); Ala-Leu + H2O -> Ala + Leu (27.1% of the activity with Ala-Trp); Ala-Phe + H2O -> Ala + Phe (42.8% of the activity with Ala-Trp); Ala-Ser + H2O -> Ala + Ser (22.5% of the activity with Ala-Trp); Ala-Trp + H2O -> Ala + Trp; Ala-Val + H2O -> Ala + Val (47.3% of the activity with Ala-Trp); Arg-2-naphthylamide + H2O -> Arg + 2-naphthylamine (28% of the activity with Ala-2-naphthylamide); Gly-2-naphthylamide + H2O -> Gly + 2-naphthylamine (13.7% of the activity with Ala-2-naphthylamide); Leu-2-naphthylamide + H2O -> Leu + 2-naphthylamine (36.4% of the activity with Ala-2-naphthylamide); Leu-Ala + H2O -> Leu + Ala (25.6% of the activity with Ala-Trp); Leu-Gly + H2O -> Leu + Gly (5.5% of the activity with Ala-Trp); Leu-Leu + H2O -> Leu + Leu (35.9% of the activity with Ala-Trp); Lys-2-naphthylamide + H2O -> Lys + 2-naphthylamine (13.4% of the activity with Ala-2-naphthylamide); Met-2-naphthylamide + H2O -> Met + 2-naphthylamine (57.5% of the activity with Ala-2-naphthylamide); Phe-2-naphthylamide + H2O -> Phe + 2-naphthylamine (62.8% of the activity with Ala-2-naphthylamide); Phe-Gly + H2O -> Phe + Gly (19.2% of the activity with Ala-Trp); Ser-2-naphthylamide + H2O -> Ser + 2-naphthylamine (6.0% of the activity with Ala-2-naphthylamide); Thr-2-naphthylamide + H2O -> Thr + 2-naphthylamine (5.7% of the activity with Ala-2-naphthylamide); Trp-2-naphthylamide + H2O -> Trp + 2-naphthylamine (19.2% of the activity with Ala-2-naphthylamide)
Metals and ions: Co2+ (2.4fold activation, Co2+ binds loosely in a noncompetitive manner); Zinc (8.3 nanoatoms of tightly bound zinc per mg of protein)
Inhibitors (-): benzylpenicillenic acid; penicillin; puromycin
Source tissue: liver
Post-translational modification: glycoprotein (contains 17.5% carbohydrate - 4.3% glucosamine, 4.1% sialic acid, 9% hexoses)
Subunits: dimer (2 * 120000, SDS-PAGE)
Molecular weight: 120000 Da (2 * 120000, SDS-PAGE); 223000 Da (sedimentation equilibrium centrifugation); 242000 Da (gel filtration)
pH optimum: 6.8

Garner, C.W.; Behal, F.J. Effect of pH on substrate and inhibitor kinetic constants of human liver alanine aminopeptidase. Evidence for two ionizable active center groups (1975), Biochemistry, 14, 5084-5088.
Organisms: Homo sapiens
Substrates and products: Ala-4-nitroanilide + H2O -> ?; there are two active centre ionizable groups with pKa values of approximately 6.0 and 7.5 which are involved in substrate binding or inhibitory amino acid binding
Inhibitors (-): D-Leu-Tyr; Leu-Leu-Leu; there are two active centre ionizable groups with pKa values of approximately 6.0 and 7.5 which are involved in substrate binding or inhibitory amino acid binding; octanoic acid (competitive); octylamine (competitive); Phe
Source tissue: liver

Garner, C.W.; Behal, F.J. Human liver alanine aminopeptidase. Inhibition by amino acids (1975), Biochemistry, 14, 3208-3212.
Organisms: Homo sapiens
Substrates and products: Ala-2-naphthylamide + H2O -> Ala + 2-naphthylamine; Leu-Leu + H2O -> Leu + Leu
Inhibitors (-): Ala-Ala (inhibits hyrolysis of Ala-2-naphthylamide); Ala-Ala-Ala (inhibits hyrolysis of Ala-2-naphthylamide); Ala-Ala-Ala-Ala (inhibits hyrolysis of Ala-2-naphthylamide); Gly-Gly-Ala (inhibits hyrolysis of Ala-4-nitroanilide); Gly-Gly-Phe (inhibits hyrolysis of Ala-4-nitroanilide); Leu (noncompetitive with Ala-2-naphthylamide, mixed type inhibition with Leu-Leu-Leu, competitive inhibition with Ala-Ala-Ala); Leu-Leu; Leu-Leu-Leu (inhibits hyrolysis of Ala-2-naphthylamide); Met (noncompetitive with Ala-2-naphthylamide); Met-NH2 (competitive with Ala-2-naphthylamide); Phe (noncompetitive with Ala-2-naphthylamide); Tyr (noncompetitive with Ala-2-naphthylamide, competitive with Ala-Ala-Ala)
Ki: 0.054 mM for Leu-Leu-Leu (hydrolysis of Ala-2-naphthylamide); 0.089 mM for Ala-Ala-Ala-Ala (hydrolysis of Ala-2-naphthylamide); 0.23 mM for Leu-Leu (hydrolysis of Ala-2-naphthylamide); 0.32 mM for Ala-Ala-Ala (hydrolysis of Ala-4-nitroanilide); 1.4 mM for Gly-Gly-Phe (hydrolysis of Ala-4-nitroanilide); 1.9 mM for Ala-Ala (hydrolysis of Ala-2-naphthylamide); 7 mM for Gly-Gly-Ala (hydrolysis of Ala-2-naphthylamide)
Specific activity: 70 µmol/min/mg (hydrolysis of L-alanyl-2-naphthylamide)
Source tissue: liver

Starnes, W.L.; Behal, F.J. A human liver aminopeptidase. The amino acid and carbohydrate content, and some physical properties of a sialic acid containing glycoprotein (1974), Biochemistry, 13, 3221-3227.
Organisms: Homo sapiens
Substrates and products: Ala-2-naphthylamide + H2O -> Ala + 2-naphthylamine
Metals and ions: Co2+ (increase of activity)
Specific activity: 45.7 µmol/min/mg (hydrolysis of L-alanyl-2-naphthylamide)
Source tissue: liver
Post-translational modification: glycoprotein (contains 17.5% carbohydrate - 4.3% glucosamine, 4.1% sialic acid, 9% hexoses)
Subunits: dimer (2 * 120000, SDS-PAGE)
Molecular weight: 120000 Da (2 * 120000, SDS-PAGE); 223000 Da (sedimentation equilibrium centrifugation); 242000 Da (gel filtration)

Garner, C.W.; Behal, F.J. Human liver aminopeptidase. Role of metal ions in mechanism of action (1974), Biochemistry, 13, 3227-3233.
Organisms: Homo sapiens
Metals and ions: Co2+ (Km: 0.05 mM); Co2+ (2.4fold activation, Co2+ binds loosely in a noncompetitive manner); Zinc (8.3 nanoatoms of tightly bound zinc per mg of protein); Zinc (zinc is located near the substrate binding site)
Inhibitors (-): 1,10-phenanthroline (99% inhibition at 0.5 mM; Ki 0.028 mM); 2,2'-bipyridine (5.0 mM, 29% inhibition); 2,9-Dimethyl-1,10-phenanthroline (2.0 mM, 52% inhibition); 8-hydroxyquinoline (2.0 mM, 84% inhibition); azide (92% inhibition at 10 mM); cyanide (84% inhibition at 10 mM); EDTA (98% inhibition at 0.001 mM); EGTA (96% inhibition at 1 mM; Ki 0.012 mM); KCN (10 mM, 84% inhibition); Na2S (10 mM, 92% inhibition); oxalate (50 mM ammonium oxalate, 71% inhibition); Sulfide
Ki: 0.012 mM for EGTA; 0.028 mM for 1,10-phenanthroline; 0.076 mM for Sulfide
Source tissue: liver
Stability: when the enzyme is treated at 60°C with EDTA the inhibition is no longer reversible and there is a concomitant loss of zinc

Kao, Y.J.; Starnes, W.L.; Behal, F.J. Human kidney alanine aminopeptidase: physical and kinetic properties of a sialic acid containing glycoprotein (1978), Biochemistry, 17, 2990-2994.
Organisms: Homo sapiens
Substrates and products: Ala-2-naphthylamide + H2O -> Ala + 2-naphthylamine; Arg-2-naphthylamide + H2O -> Arg + 2-naphthylamine; Ile-2-naphthylamide + H2O -> Ile + 2-naphthylamide; Leu-2-naphthylamide + H2O -> Leu + 2-naphthylamine; Lys-2-naphthylamide + H2O -> Lys + 2-naphthylamine; Met-2-naphthylamide + H2O -> Met + 2-naphthylamine; Phe-2-naphthylamide + H2O -> Phe + 2-naphthylamine; Val-2-naphthylamide + H2O -> Val + 2-naphthylamine
Metals and ions: Co2+ (1.65fold stimulation); Zinc (the enzyme contains 1 mol of zinc per 113500 g of protein, the zinc is firmly bound); Zinc (1 mol Zn2+ for 113500 g protein, firmly bound, not removed by chelating agents)
KM: 0.014 mM for Met-2-naphthylamide; 0.04 mM for Lys-2-naphthylamide; 0.042 mM for Val-2-naphthylamide; 0.048 mM for Ile-naphthylamide; 0.054 mM for Arg-2-naphthylamide; 0.071 mM for Leu-2-naphthylamide; 0.123 mM for Ala-2-naphthylamide; 0.142 mM for Phe-2-naphthylamide
kcat: 3.83 s-1 for Val-2-naphthylamide; 6.33 s-1 for Ile-2-naphthylamide; 11.3 s-1 for Lys-2-naphthylamide; 22.2 s-1 for Arg-2-naphthylamide; 49.5 s-1 for Leu-2-naphthylamide; 74.5 s-1 for Phe-2-naphthylamide; 95.5 s-1 for Met-2-naphthylamide; 141 s-1 for Ala-2-naphthylamide
Specific activity: 76.7 µmol/min/mg
Source tissue: kidney
Post-translational modification: glycoprotein (contains 21% carbohydrate)
Subunits: dimer (2 * 119500, SDS-PAGE)
Molecular weight: 119500 Da (2 * 119500, SDS-PAGE); 236000 Da (sedimentation equilibrium centrifugation)

Fricke, B.; Aurich, H. Periplasmic aminopeptidases in Acinetobacter calcoaceticus and Pseudomonas aeruginosa (1993), J. Basic Microbiol., 33, 291-299.
Organisms: Acinetobacter calcoaceticus, Acinetobacter calcoaceticus 69-V, Pseudomonas aeruginosa
Substrates and products: Ala-p-nitroanilide + H2O -> L-alanine + p-nitroaniline [Pseudomonas aeruginosa, Acinetobacter calcoaceticus]
Specific activity: 281.7 µmol/min/mg (1 mM Ala-p-nitroanilide in 0.05 M Tris/HCl, pH 7.5) [Acinetobacter calcoaceticus]
Localisation: periplasm [Pseudomonas aeruginosa, Acinetobacter calcoaceticus]
Molecular weight: 80000 Da (gel filtration) [Pseudomonas aeruginosa, Acinetobacter calcoaceticus]

Jensch, T.; Fricke, B. Localization of alanyl aminopeptidase and leucyl aminopeptidase in cells of Pseudomonas aeruginosa by application of different methods for periplasm release (1997), J. Basic Microbiol., 37, 115-128.
Organisms: Pseudomonas aeruginosa
Localisation: periplasm (periplasmic enzyme with weak hydrophobic interactions to the outer site of the cytoplasmic membrane)

Larrinaga, G.; Callado, L.F.; Agirregoitia, N.; Varona, A.; Gil, J. Subcellular distribution of membrane-bound aminopeptidases in the human and rat brain (2005), Neurosci. Lett., 383, 136-140.
Organisms: Homo sapiens, Rattus norvegicus
Localisation: microsome [Rattus norvegicus]; microsome (highest activity) [Homo sapiens]; mitochondrion [Homo sapiens, Rattus norvegicus]; enzyme activity is found in all fractions studied [Rattus norvegicus]; nucleus [Homo sapiens, Rattus norvegicus]; synaptosome [Homo sapiens, Rattus norvegicus]
Source tissue: brain [Homo sapiens, Rattus norvegicus]

Larrinaga, G.; Gil, J.; Meana, J.J.; Ruiz, F.; Callado, L.F.; Irazusta, J. Aminopeptidase activity in the postmortem brain of human heroin addicts (2005), Neurochem. Int., 46, 213-219.
Organisms: Homo sapiens
Source tissue: brain postmortem brain of heroin addicts; brain cortex increase of enzymic activity in the prefrontal cortex of heroin abusers while other peptidases remain unaltered
Organism: heroin addicts

Hui, M.; Hui, K.S. Neuron-specific aminopeptidase and puromycin-sensitive aminopeptidase in rat brain development (2003), Neurochem. Res., 28, 855-860.
Organisms: Rattus norvegicus
Source tissue: brain; hippocampus (enzyme is present in all ages and shows higher activities than neuron-specific aminopeptidase)

Sanchez-Moran, E.; Jones, G.H.; Franklin, F.C.; Santos, J.L. A puromycin-sensitive aminopeptidase is essential for meiosis in Arabidopsis thaliana (2004), Plant Cell, 16, 2895-2909.
Organisms: Arabidopsis thaliana
Variants: mutant mpa1 lacking enzymic activity exhibits reduced fertility, and produces shorter siliques bearing a lower number of seeds. In the mutant line, both male and female meiosis are defective leading to abnormal chromosome segregation

Varona, A.; Blanco, L.; Lopez, J.I.; Gil, J.; Agirregoitia, E.; Irazusta, J.; Larrinaga, G. Altered levels of acid, basic, and neutral peptidase activity and expression in human clear cell renal cell carcinoma (2007), Am. J. Physiol. Renal Physiol., 292, F780-F788.
Organisms: Homo sapiens
Substrates and products: Ala-2-naphthylamide + H2O -> Ala + 2-naphthylamine
Inhibitors (-): puromycin (0.04 mM)
Localisation: cytosol
Source tissue: kidney; renal cell carcinoma cell

Ewing, M.A.; Wang, J.; Sheeley, S.A.; Sweedler, J.V. Detecting D-amino acid-containing neuropeptides using selective enzymatic digestion (2008), Anal. Chem., 80, 2874-2880.
Organisms: Sus scrofa
Substrates and products: Aplysia insulin D + H2O -> ? (Aplysia insulin D degrades slowly under the effects of mAAP); does not digest Asn-Trp-Phe-NH2, Ala-Pro-Arg-Leu-Arg-Phe-Tyr-Ser, and angiotensin I; mAAP digests amino acids in the following approximate order: Ala > Phe > Tyr > Leu > Arg > Thr > Trp > Lys > Ser > Asp > His > Val
Localisation: microsome
Source tissue: kidney
pH optimum: 7.5
Temperature optimum: 25 °C

Sengupta, S.; Horowitz, P.M.; Karsten, S.L.; Jackson, G.R.; Geschwind, D.H.; Fu, Y.; Berry, R.W.; Binder, L.I. Degradation of tau protein by puromycin-sensitive aminopeptidase in vitro (2006), Biochemistry, 45, 15111-15119.
Organisms: Homo sapiens
Substrates and products: Ala-p-nitroanilide + H2O -> Ala + p-nitroaniline; Leu-p-nitroanilide + H2O -> Leu + p-nitroaniline; Lys-p-nitroanilide + H2O -> Lys + p-nitroaniline; Met-p-nitroanilide + H2O -> Met + p-nitroaniline; Pro-p-nitroanilide + H2O -> Pro + p-nitroaniline; Val-p-nitroanilide + H2O -> Val + p-nitroaniline
Metals and ions: Ca2+ (9.8% increase of activity at 5 mM); Mg2+ (26% increase of activity at 1 mM)
Inhibitors (-): anti-PSA immunglobulinb G (53.4% residual activity at 0.1 mg/ml); Aprotinin (82% residual activity at 0.1 mM); bestatin (2.57% residual activity at 0.1 mM); EDTA (44% residual activity at 0.5 mM); leupeptin (83% residual activity at 0.1 mM); not inhibited by phenylmethylsulfonylfluoride; puromycin (3.12% residual activity at 0.1 mM); Zn2+ (79.4% residual activity at 0.01 mM)
KM: 0.21 mM for Val-p-nitroanilide (with 1 mM dithiothreitol, in 10 mM Tris-HCl, pH 7.4, at 37°C); 0.25 mM for Leu-p-nitroanilide (with 1 mM dithiothreitol, in 10 mM Tris-HCl, pH 7.4, at 37°C); 0.27 mM for Ala-p-nitroanilide (with 1 mM dithiothreitol, in 10 mM Tris-HCl, pH 7.4, at 37°C); 0.47 mM for Pro-p-nitroanilide (with 1 mM dithiothreitol, in 10 mM Tris-HCl, pH 7.4, at 37°C); 0.8 mM for Met-p-nitroanilide (with 1 mM dithiothreitol, in 10 mM Tris-HCl, pH 7.4, at 37°C); 2.2 mM for Lys-p-nitroanilide (with 1 mM dithiothreitol, in 10 mM Tris-HCl, pH 7.4, at 37°C)
kcat: 1.43 s-1 for Val-p-nitroanilide (with 1 mM dithiothreitol, in 10 mM Tris-HCl, pH 7.4, at 37°C); 3.5 s-1 for Leu-p-nitroanilide (with 1 mM dithiothreitol, in 10 mM Tris-HCl, pH 7.4, at 37°C); 3.8 s-1 for Ala-p-nitroanilide (with 1 mM dithiothreitol, in 10 mM Tris-HCl, pH 7.4, at 37°C); 16.9 s-1 for Pro-p-nitroanilide (with 1 mM dithiothreitol, in 10 mM Tris-HCl, pH 7.4, at 37°C); 19.83 s-1 for Leu-p-nitroanilide (with 1 mM dithiothreitol, in 10 mM Tris-HCl, pH 7.4, at 37°C); 20.83 s-1 for Ala-p-nitroanilide (with 1 mM dithiothreitol, in 10 mM Tris-HCl, pH 7.4, at 37°C); 23.17 s-1 for Pro-p-nitroanilide (with 1 mM dithiothreitol, in 10 mM Tris-HCl, pH 7.4, at 37°C); 30 s-1 for Met-p-nitroanilide (with 1 mM dithiothreitol, in 10 mM Tris-HCl, pH 7.4, at 37°C); 89 s-1 for Lys-p-nitroanilide (with 1 mM dithiothreitol, in 10 mM Tris-HCl, pH 7.4, at 37°C)
Cloning: expressed in Escherichia coli BL-21 (DE3) cells
Purification: glutathione Sepharose column chromatography and Superdex-200 gel filtration

Zambotti-Villela, L.; Yamasaki, S.C.; Villarroel, J.S.; Alponti, R.F.; Silveira, P.F. Aspartyl, arginyl and alanyl aminopeptidase activities in the hippocampus and hypothalamus of streptozotocin-induced diabetic rats (2007), Brain Res., 1170, 112-118.
Organisms: Rattus norvegicus
Substrates and products: Arg-2-naphthylamide + H2O -> Arg + 2-naphthylamine
Inhibitors (-): D-glucose and insulin do not alter enzyme activity
Source tissue: hippocampus

Lyczak, R.; Zweier, L.; Group, T.; Murrow, M.A.; Snyder, C.; Kulovitz, L.; Beatty, A.; Smith, K.; Bowerman, B. The puromycin-sensitive aminopeptidase PAM-1 is required for meiotic exit and anteroposterior polarity in the one-cell Caenorhabditis elegans embryo (2006), Development, 133, 4281-4292.
Organisms: Caenorhabditis elegans
Localisation: cytoplasm
Source tissue: embryo
Variants: Q598X (mutation truncates the protein downstream of the active site); W538X (mutation truncates the protein downstream of the active site)

Bhutani, N.; Venkatraman, P.; Goldberg, A.L. Puromycin-sensitive aminopeptidase is the major peptidase responsible for digesting polyglutamine sequences released by proteasomes during protein degradation (2007), EMBO J., 26, 1385-1396.
Organisms: Homo sapiens
Substrates and products: CKKQ20KK + H2O -> ?; KKE-(5-[(2-aminoethyl) amino]-naphthalene-1-sulfonic acid)-Q9K-((4'-dimethylaminoazobenzene-4'-sulfonyl))-K + H2O -> ?; KKQ30KK + H2O -> ?; poly-Glu peptide + H2O -> ? (capable of rapidly digesting poly-Q sequences)
Inhibitors (-): bestatin (0.1 mM); puromycin (0.1 mM)
Localisation: cytosol
Source tissue: HeLa cell

Banegas, I.; Barrero, F.; Duran, R.; Morales, B.; Luna, J.D.; Prieto, I.; Ramirez, M.; Alba, F.; Vives, F. Plasma aminopeptidase activities in Parkinsons disease (2006), Horm. Metab. Res., 38, 758-760.
Organisms: Homo sapiens
Substrates and products: Ala-2-naphthylamide + H2O -> Ala + 2-naphthylamine
Source tissue: blood plasma

Bank, U.; Tadje, J.; Taeger, M.; Wolke, C.; Bukowska, A.; Ittenson, A.; Reinhold, D.; Helmuth, M.; Ansorge, S.; Shakespeare, A.; Vieth, M.; Malfertheiner, P.; Naumann, M.; Lendeckel, U. Inhibition of alanyl-aminopeptidase on CD4+CD25+ regulatory T-cells enhances expression of FoxP3 and TGF-beta1 and ameliorates acute colitis in mice (2007), Int. J. Mol. Med., 20, 483-492.
Organisms: Mus musculus
Inhibitors (-): phebestin
Source tissue: splenocyte; T-cell

Segarra, A.B.; Wangensteen, R.; Ramirez, M.; Banegas, I.; Hermoso, F.; Vargas, F.; Vives, F.; Duran, R.; Alba, F.; de Gasparo, M.; Prieto, I. Atrial angiotensinase activity in hypothyroid, euthyroid, and hyperthyroid rats (2006), J. Cardiovasc. Pharmacol., 48, 117-120.
Organisms: Rattus norvegicus
Substrates and products: Ala-2-naphthylamide + H2O -> Ala + 2-naphthylamine
Source tissue: atrium; heart

Wherry, E.J.; Golovina, T.N.; Morrison, S.E.; Sinnathamby, G.; McElhaugh, M.J.; Shockey, D.C.; Eisenlohr, L.C. Re-evaluating the generation of a "proteasome-independent" MHC class I-restricted CD8 T cell epitope (2006), J. Immunol., 176, 2249-2261.
Organisms: Mus musculus
Inhibitors (-): Ala-Ala-Phe-chloromethyl ketone

Towne, C.F.; York, I.A.; Neijssen, J.; Karow, M.L.; Murphy, A.J.; Valenzuela, D.M.; Yancopoulos, G.D.; Neefjes, J.J.; Rock, K.L. Puromycin-sensitive aminopeptidase limits MHC class I presentation in dendritic cells but does not affect CD8 T cell responses during viral infections (2008), J. Immunol., 180, 1704-1712.
Organisms: Mus musculus
Localisation: cytosol
Source tissue: dendritic cell; MEF cell

Hui, K.S. Brain-specific aminopeptidase: from enkephalinase to protector against neurodegeneration (2007), Neurochem. Res., 32, 2062-2071.
Organisms: Mus musculus, Rattus norvegicus
Substrates and products: L-Arg-enkephalin + H2O -> L-Arg + enkephalin [Mus musculus]; Met-enkephalin + H2O -> ? (product: releases only the N-terminal tyrosine) [Rattus norvegicus]
Metals and ions: Mg2+ (Mg2+ restores the activity of the apoenzyme) [Rattus norvegicus]
Inhibitors (-): amastatin [Mus musculus, Rattus norvegicus]; puromycin [Mus musculus, Rattus norvegicus]
Ki: 0.00004 mM for amastatin [Rattus norvegicus]
KM: 0.00095 mM for Met-enkephalin [Rattus norvegicus]
Localisation: cytosol [Rattus norvegicus]; cytosol (80% of the PSA resides in the cytosol) [Mus musculus]; membrane (20% of the PSA is associated with the membrane) [Mus musculus]
Source tissue: brain [Mus musculus, Rattus norvegicus]; cerebral cortex [Mus musculus]; hippocampus [Mus musculus, Rattus norvegicus]; hypothalamus [Mus musculus]; thalamus [Mus musculus]
Subunits: monomer (1 * 110000, SDS-PAGE) [Rattus norvegicus]
Molecular weight: 110000 Da (SDS-PAGE) [Rattus norvegicus]
pH optimum: 7 [Rattus norvegicus]
pI: 5.25 (isoelectric focusing) [Rattus norvegicus]

Karsten, S.L.; Sang, T.K.; Gehman, L.T.; Chatterjee, S.; Liu, J.; Lawless, G.M.; Sengupta, S.; Berry, R.W.; Pomakian, J.; Oh, H.S.; Schulz, C.; Hui, K.S.; Wiedau-Pazos, M.; Vinters, H.V.; Binder, L.I.; Geschwind, D.H.; Jackson, G.R. A genomic screen for modifiers of tauopathy identifies puromycin-sensitive aminopeptidase as an inhibitor of tau-induced neurodegeneration (2006), Neuron, 51, 549-560.
Organisms: Homo sapiens
Substrates and products: Ala-p-nitroanilide + H2O -> Ala + p-nitroaniline; Leu-p-nitroanilide + H2O -> Leu + p-nitroaniline; Lys-p-nitroanilide + H2O -> Lys + p-nitroaniline; Met-p-nitroanilide + H2O -> Met + p-nitroaniline; Pro-p-nitroanilide + H2O -> Pro + p-nitroaniline; tau protein + H2O -> ?; Val-p-nitroanilide + H2O -> Val + p-nitroaniline
Inhibitors (-): bestatin; puromycin
Source tissue: brain cortex; cerebellum
Cloning: expressed in Mus musculus brain
Purification: glutathione-Sepharose column chromatography and Superdex-200 gel filtration

Cicin-Sain, L.; Simaga, S.; Froebe, A.; Abramic, M. Central aminopeptidase and serotonin system activities: possible relationship (2008), Neuropeptides, 42, 435-440.
Organisms: Rattus norvegicus
Substrates and products: L-Ala-2-naphthylamide + H2O -> L-Ala + 2-naphthylamine
Localisation: cytosol
Source tissue: brain; heart (lowest activity); intestine; kidney (highest activity); liver (lowest activity); lung (lowest activity)

Lee, S.H.; Kim, H.G. Cobalt chloride-induced downregulation of puromycin-sensitive aminopeptidase suppresses the migration and invasion of PC-3 cells (2009), J. Microbiol. Biotechnol., 19, 530-536.
Organisms: Homo sapiens
Inhibitors (-): puromycin
Function: malfunction (downregulation of enzyme expression suppresses the proliferation, migration and invasion of PC-3 cells and decreases the secretion and expression of matrix metalloproteinase-9)
Expression: down-regulated (after cell treatment with CoCl2)
Source tissue: PC-3 cell

Yanagi, K.; Tanaka, T.; Kato, K.; Sadik, G.; Morihara, T.; Kudo, T.; Takeda, M. Involvement of puromycin-sensitive aminopeptidase in proteolysis of tau protein in cultured cells, and attenuated proteolysis of frontotemporal dementia and parkinsonism linked to chromosome 17 (FTDP-17) mutant tau (2009), Psychogeriatrics, 9, 157-166.
Organisms: Homo sapiens
Function: physiological function (catalyses tau protein)
Source tissue: SH-SY5Y cell
Cloning: expression in COS-7 cells

Chen, S.H.; Cao, M.J.; Huang, J.Z.; Wu, G.P. Identification of a puromycin-sensitive aminopeptidase from zebrafish (Danio rerio) (2011), Comp. Biochem. Physiol. B, 159, 10-17.
Organisms: Danio rerio
Substrates and products: glycine-4-methyl-coumaryl-7-amide + H2O -> glycine + 7-amino-4-methylcoumarin; L-alanine-4-methylcoumaryl-7-amide + H2O -> L-alanine + 7-amino-4-methylcoumarin; L-arginine-4-methylcoumaryl-7-amide + H2O -> L-arginine + 7-amino-4-methylcoumarin; L-leucine-4-methylcoumaryl-7-amide + H2O -> L-leucine + 7-amino-4-methylcoumarin; L-lysine-4-methylcoumaryl-7-amide + H2O -> L-lysine + 7-amino-4-methylcoumarin; L-methionine-4-methylcoumaryl-7-amide + H2O -> L-methionine + 7-amino-4-methylcoumarin; L-proline-4-methylcoumaryl-7-amide + H2O -> L-proline + 7-amino-4-methylcoumarin; L-tyrosine-4-methylcoumaryl-7-amide + H2O -> L-tyrosine + 7-amino-4-methylcoumarin; L-valine-4-methylcoumaryl-7-amide + H2O -> L-valine + 7-amino-4-methylcoumarin
Inhibitors (-): 1,10-phenanthroline (19.4% residual activity at 0.2 mM); bestatin (1.1% residual activity at 0.05 mM); CdCl2 (6.2% residual activity at 1 mM); CuSO4 (0.6% residual activity at 1 mM); E-64 (27.2% residual activity at 0.015 mM); EDTA (17.5% residual activity at 5 mM, 3,3% residual activity after extensively dialysis against 1 mM, restored by 0.01 mM Zn2+ to 57.8% activity); EGTA (24.3% residual activity at 5 mM); L-arginine (19.3% residual activity at 5 mM); L-cysteine (non-competitive, 7.3% residual activity at 5 mM); L-isoleucine (20.1% residual activity at 5 mM); L-leucine (6.9% residual activity at 5 mM); L-phenylalanine (21.1% residual activity at 5 mM); L-tryptophan (15.5% residual activity at 5 mM); L-valine (23.7% residual activity at 5 mM); puromycin (9.5% residual activity at 0.01 mM); ZnSO4 (24% residual activity at 1 mM)
Ki: 0.27 mM for L-cysteine (pH 7.0, 37°C)
KM: 0.0013 mM for L-arginine-4-methylcoumaryl-7-amide (pH 7.0, 37°C); 0.0019 mM for L-leucine-4-methylcoumaryl-7-amide (pH 7.0, 37°C); 0.0033 mM for L-valine-4-methylcoumaryl-7-amide (pH 7.0, 37°C); 0.0052 mM for L-lysine-4-methylcoumaryl-7-amide (pH 7.0, 37°C); 0.0066 mM for L-proline-4-methylcoumaryl-7-amide (pH 7.0, 37°C); 0.01 mM for L-methionine-4-methylcoumaryl-7-amide (pH 7.0, 37°C); 0.035 mM for L-alanine-4-methylcoumaryl-7-amide (pH 7.0, 37°C); 0.045 mM for L-tyrosine-4-methylcoumaryl-7-amide (pH 7.0, 37°C); 0.24 mM for glycine-4-methylcoumaryl-7-amide (pH 7.0, 37°C)
kcat: 0.9 s-1 for L-valine-4-methylcoumaryl-7-amide (pH 7.0, 37°C); 1.1 s-1 for L-proline-4-methylcoumaryl-7-amide (pH 7.0, 37°C); 3.8 s-1 for L-arginine-4-methylcoumaryl-7-amide (pH 7.0, 37°C); 8.2 s-1 for L-leucine-4-methylcoumaryl-7-amide (pH 7.0, 37°C); 10.3 s-1 for glycine-4-methylcoumaryl-7-amide (pH 7.0, 37°C); 17.1 s-1 for L-lysine-4-methylcoumaryl-7-amide (pH 7.0, 37°C); 25.6 s-1 for L-methionine-4-methylcoumaryl-7-amide (pH 7.0, 37°C); 38.5 s-1 for L-tyrosine-4-methylcoumaryl-7-amide (pH 7.0, 37°C); 48.9 s-1 for L-alanine-4-methylcoumaryl-7-amide (pH 7.0, 37°C)
kcat/KM: 40 mM-1 s-1 for glycine-4-methyl-coumaryl-7-amide (pH 7.0, 37°C); 170 mM-1 s-1 for L-proline-4-methylcoumaryl-7-amide (pH 7.0, 37°C); 260 mM-1 s-1 for L-valine-4-methylcoumaryl-7-amide (pH 7.0, 37°C); 870 mM-1 s-1 for L-tyrosine-4-methylcoumaryl-7-amide (pH 7.0, 37°C); 1400 mM-1 s-1 for L-alanine-4-methylcoumaryl-7-amide (pH 7.0, 37°C); 2500 mM-1 s-1 for L-methionine-4-methylcoumaryl-7-amide (pH 7.0, 37°C); 3000 mM-1 s-1 for L-arginine-4-methylcoumaryl-7-amide (pH 7.0, 37°C); 3300 mM-1 s-1 for L-lysine-4-methylcoumaryl-7-amide (pH 7.0, 37°C); 4200 mM-1 s-1 for L-leucine-4-methylcoumaryl-7-amide (pH 7.0, 37°C)
Subunits: monomer (98000, SDS-PAGE, gel filtration)
Molecular weight: 98000 Da (gel filtration)
pH optimum: 7.5
Temperature optimum: 45 °C
pH stability: 7 (activity decreases rapidly when pH value higher or lower than 7.0)
Thermal stability: 45 °C (unstable above 50°C)
Purification: ion exchange chromatography (DEAE), hydroxyapatite chromatography, ammonium sulfate precipitation, hydrophobic interaction chromatography

Enzyme: EC 3.4.11.14: cytosol alanyl aminopeptidase.
Class: Hydrolases > Acting on peptide bonds (peptidases) > Aminopeptidases
Synonyms: AAP, AAP-S, AlaAP, alanyl aminopeptidase, alanyl-aminopeptidase, alanyl-AP, aminopeptidase M, aminopeptidase N, aminopeptidase, cytosol alanyl, Aminopolypeptidase, aminotripeptidase, angiotensinase M, Arg-AP, cytyosol aminopeptidase III, GenePSA-dependent puromycin-sensitive aminopeptidase, mAAP, microsomal alanyl aminopeptidase, MP100, NAP, neutral aminopeptidase, NPEPPS, nucleomorphin, PAM-1, PSA, PSA/NPEPPS, puromycin-sensitive aminopeptidase, puromycin-sensitive aminopeptidasePSA/NPEPPS, puromycin-sensitive neuron-aminopeptidase, soluble alanyl aminopeptidase, tripeptidase, tripeptide aminopeptidase
MetaCyc pathways: muropeptide degradation
Fricke 1993, Protein: 69-V [Acinetobacter calcoaceticus, Acinetobacter calcoaceticus 69-V]; PAO1 [Pseudomonas aeruginosa]
Fricke 1993, Names used: AAP [Pseudomonas aeruginosa, Acinetobacter calcoaceticus]
Jensch 1997, Protein: PAO1
Jensch 1997, Names used: AAP
Larrinaga 2005a, Names used: PSA [Homo sapiens, Rattus norvegicus]
Varona 2007, Names used: PSA; puromycin-sensitive aminopeptidase
Ewing 2008, Names used: alanyl aminopeptidase (the enzyme selectively degrades peptides lacking a D-amino acid in the second position from the N-terminus); aminopeptidase M; aminopeptidase N; mAAP; microsomal alanyl aminopeptidase
Sengupta 2006, Names used: PSA; puromycin-sensitive aminopeptidase
Zambotti-Villela 2007, Names used: alanyl aminopeptidase; Arg-AP; neutral aminopeptidase; PSA; puromycin-sensitive aminopeptidase
Lyczak 2006, Names used: PAM-1; puromycin-sensitive aminopeptidase
Bhutani 2007, Names used: PSA; puromycin-sensitive aminopeptidase
Banegas 2006, Names used: AlaAP; alanyl-aminopeptidase
Bank 2007, Names used: alanyl-aminopeptidase
Segarra 2006, Names used: AlaAP; alanyl aminopeptidase; angiotensinase M
Wherry 2006, Names used: PSA; puromycin-sensitive aminopeptidase
Towne 2008, Names used: MP100; NPEPPS; PSA; puromycin-sensitive aminopeptidase
Hui 2007, Names used: GenePSA-dependent puromycin-sensitive aminopeptidase [Mus musculus]; NAP [Mus musculus, Rattus norvegicus]; NPEPPS [Mus musculus]; PSA [Mus musculus]; puromycin-sensitive aminopeptidase [Mus musculus]; puromycin-sensitive neuron-aminopeptidase [Mus musculus, Rattus norvegicus]
Karsten 2006, Names used: NPEPPS; PSA; puromycin-sensitive aminopeptidase
Cicin-Sain 2008, Names used: alanyl aminopeptidase; alanyl-AP
Lee 2009, Names used: PSA; puromycin-sensitive aminopeptidase
Yanagi 2009, Names used: PSA; puromycin-sensitive aminopeptidase
Chen 2011, Names used: puromycin-sensitive aminopeptidase